Curated chemical-gene interactions, Comparative Toxicogenomics Database (part 9 of 13)
Organism: Mus musculus

- [the compound co-treated with Dietary Fats] results in increased expression of TRIB3 mRNA (PMID 29127188)
- 2-amino-6-boronohexanoic acid inhibits the reaction [the compound results in increased expression of TRP53 mRNA] (PMID 29673160)
- [Dietary Fats co-treated with the compound] results in increased expression of TRP53 protein (PMID 38483099)
- [the compound co-treated with Dietary Fats] results in increased expression of TRPM4 mRNA (PMID 29127188)
- formononetin inhibits the reaction [the compound results in decreased expression of TRPV5 mRNA] (PMID 35315182)
- [bisphenol A co-treated with the compound] results in increased expression of TRPV6 mRNA (PMID 29935216)
- [Ethinyl Estradiol co-treated with the compound] results in increased expression of TRPV6 mRNA (PMID 29935216)
- formononetin inhibits the reaction [the compound results in decreased expression of TRPV6 mRNA] (PMID 35315182)
- [the compound co-treated with Diethylhexyl Phthalate] results in decreased expression of TRPV6 mRNA (PMID 31606821)
- [the compound co-treated with Diethylhexyl Phthalate] results in decreased expression of TRY10 mRNA (PMID 31606821)
- [the compound co-treated with Diethylhexyl Phthalate] results in decreased expression of TRY4 mRNA (PMID 31606821)
- [the compound co-treated with Diethylhexyl Phthalate] results in decreased expression of TRY5 mRNA (PMID 31606821)
- Diethylhexyl Phthalate inhibits the reaction [[the compound co-treated with Dietary Fats] results in decreased expression of TTLL8 mRNA] (PMID 33484791)
- [the compound co-treated with Dietary Fats] results in decreased expression of TTLL8 mRNA (PMID 33484791)
- aucubin inhibits the reaction [[the compound co-treated with Dietary Fats] results in increased expression of TXNIP protein] (PMID 35961541)
- [the compound co-treated with Dietary Fats] results in increased expression of TXNIP protein (PMID 35961541)
- [the compound co-treated with sodium arsenite] results in increased expression of TXNIP protein (PMID 39675543)
- [Dietary Fats co-treated with the compound] results in decreased expression of UCP2 mRNA (PMID 33359794)
- [the compound co-treated with Dietary Fats co-treated with Diethylhexyl Phthalate] results in increased expression of UGT2B37 mRNA (PMID 33484791)
- [the compound co-treated with Diethylhexyl Phthalate] results in decreased expression of UMOD mRNA (PMID 31606821)
- Metformin inhibits the reaction [[the compound co-treated with Dietary Fats] results in decreased expression of UQCRB mRNA] (PMID 37337224)
- [the compound co-treated with Dietary Fats] results in decreased expression of UQCRB mRNA (PMID 37337224)
- Curcumin analog inhibits the reaction [the compound results in increased expression of VCAM1 mRNA] (PMID 28700904)
- [the compound co-treated with Dietary Fats] results in increased expression of VCAM1 protein (PMID 24707343)
- sulforaphane inhibits the reaction [[the compound co-treated with Dietary Fats] results in increased expression of VCAM1 protein] (PMID 24707343)
- bisphenol A inhibits the reaction [the compound results in decreased secretion of VEGFA protein] (PMID 35051763)
- dehydroxymethylepoxyquinomicin inhibits the reaction [the compound results in increased expression of VEGFA mRNA] (PMID 17724226)
- dehydroxymethylepoxyquinomicin inhibits the reaction [the compound results in increased expression of VEGFA protein] (PMID 17724226)
- ginsenoside Rg3 inhibits the reaction [[the compound co-treated with Dietary Fats] results in increased expression of VEGFA protein] (PMID 39579577)
- Resveratrol inhibits the reaction [the compound results in increased expression of VEGFA protein] (PMID 22058332, 39719253)
- [the compound co-treated with Dietary Fats] results in increased expression of VEGFA protein (PMID 39579577)
- Telmisartan inhibits the reaction [the compound results in increased expression of VEGFA mRNA] (PMID 17724226)
- Valsartan inhibits the reaction [the compound results in increased expression of VEGFA mRNA] (PMID 17724226)
- [the compound co-treated with Dietary Fats] results in increased expression of VLDLR mRNA (PMID 29127188)
- [the compound co-treated with Dietary Fats co-treated with Diethylhexyl Phthalate] results in increased expression of VWA3B mRNA (PMID 33484791)
- Diethylhexyl Phthalate inhibits the reaction [[the compound co-treated with Dietary Fats] results in increased expression of WDR31 mRNA] (PMID 33484791)
- [the compound co-treated with Dietary Fats] results in increased expression of WDR31 mRNA (PMID 33484791)
- [the compound co-treated with Diethylhexyl Phthalate] results in increased expression of WFIKKN1 mRNA (PMID 31606821)
- 5-Methoxypsoralen inhibits the reaction [the compound results in decreased expression of WNT3A protein] (PMID 34428446)
- Tadalafil inhibits the reaction [the compound results in decreased expression of WNT3A protein] (PMID 34428446)
- [Dietary Fats co-treated with the compound] results in increased splicing of XBP1 mRNA (PMID 33812996)
- [the compound co-treated with Dietary Fats co-treated with Diethylhexyl Phthalate] results in increased expression of ZBED4-PS1 mRNA (PMID 33484791)
- Diethylhexyl Phthalate inhibits the reaction [[the compound co-treated with Dietary Fats] results in decreased expression of ZCCHC18 mRNA] (PMID 33484791)
- [the compound co-treated with Dietary Fats] results in decreased expression of ZCCHC18 mRNA (PMID 33484791)
- Diethylhexyl Phthalate inhibits the reaction [[the compound co-treated with Dietary Fats] results in increased expression of ZFP184 mRNA] (PMID 33484791)
- [the compound co-treated with Dietary Fats] results in increased expression of ZFP184 mRNA (PMID 33484791)
- Diethylhexyl Phthalate inhibits the reaction [[the compound co-treated with Dietary Fats] results in decreased expression of ZFP239 mRNA] (PMID 33484791)
- [the compound co-treated with Dietary Fats] results in decreased expression of ZFP239 mRNA (PMID 33484791)
- [the compound co-treated with Diethylhexyl Phthalate] results in decreased expression of ZG16 mRNA (PMID 31606821)
- [the compound co-treated with Dietary Fats co-treated with Diethylhexyl Phthalate] results in decreased expression of ZPBP2 mRNA (PMID 33484791)

Effects on cell and tissue processes:
- 5-Methoxypsoralen inhibits the reaction [the compound results in decreased activation of protein kinase B activity], in Hippocampus (PMID 34428446)
- Dibutyl Phthalate promotes the reaction [[the compound co-treated with Dietary Fats] results in decreased activation of protein kinase B activity], in Pancreas (PMID 29526571)
- [Dietary Fats co-treated with the compound] results in decreased activation of protein kinase B activity, in Liver (PMID 33812996)
- [Dietary Fats co-treated with the compound] results in decreased activation of protein kinase B activity, in Muscle, Skeletal (PMID 33812996)
- L 783281 inhibits the reaction [Dibutyl Phthalate promotes the reaction [[the compound co-treated with Dietary Fats] results in decreased activation of protein kinase B activity]], in Pancreas (PMID 29526571)
- L 783281 inhibits the reaction [[the compound co-treated with Dietary Fats] results in decreased activation of protein kinase B activity], in Pancreas (PMID 29526571)
- NUS1 protein inhibits the reaction [[Dietary Fats co-treated with the compound] results in decreased activation of protein kinase B activity], in Liver (PMID 33812996)
- NUS1 protein inhibits the reaction [[Dietary Fats co-treated with the compound] results in decreased activation of protein kinase B activity], in Muscle, Skeletal (PMID 33812996)
- Sodium Selenite promotes the reaction [[the compound co-treated with Dietary Fats] results in decreased activation of protein kinase B activity], in Liver (PMID 26522834)
- [the compound co-treated with Dietary Fats] results in decreased activation of protein kinase B activity, in Liver (PMID 26522834)
- [the compound co-treated with Dietary Fats] results in decreased activation of protein kinase B activity, in Pancreas (PMID 29526571)
- the compound results in decreased activation of protein kinase B activity, in Hippocampus (PMID 34428446)
- Tadalafil inhibits the reaction [the compound results in decreased activation of protein kinase B activity], in Hippocampus (PMID 34428446)
- the compound results in increased adenosine biosynthetic process, in Brain (PMID 27087133)
- 5-Methoxypsoralen inhibits the reaction [[the compound results in decreased positive regulation of protein serine/threonine kinase activity] which results in decreased AMP-activated protein kinase activity], in Hippocampus (PMID 34428446)
- [the compound results in decreased positive regulation of protein serine/threonine kinase activity] which results in decreased AMP-activated protein kinase activity, in Hippocampus (PMID 34428446)
- Tadalafil inhibits the reaction [[the compound results in decreased positive regulation of protein serine/threonine kinase activity] which results in decreased AMP-activated protein kinase activity], in Hippocampus (PMID 34428446)
- bisphenol A inhibits the reaction [the compound results in decreased angiogenesis], in Dermis (PMID 35051763)
- the compound results in decreased angiogenesis, in Dermis (PMID 35051763)
- the compound analog results in increased apoptotic DNA fragmentation, in Insulin-Secreting Cells, Tumor Cells, Cultured (PMID 18721751)
- the compound results in increased apoptotic DNA fragmentation, in Insulin-Secreting Cells, Tumor Cells, Cultured (PMID 18721751)
- FGF21 protein affects the reaction [the compound affects apoptotic process] (PMID 23499715)
- GCG protein modified form inhibits the reaction [the compound results in increased apoptotic process], in Insulin-Secreting Cells (PMID 18669601)
- ginsenoside Rg3 inhibits the reaction [[the compound co-treated with Dietary Fats] results in increased apoptotic process], in Retinal Pigment Epithelium (PMID 39579577)
- Quercetin inhibits the reaction [the compound results in increased apoptotic process], in Embryo, Mammalian, Neural Tube (PMID 26887929)
- scutellarin inhibits the reaction [[the compound co-treated with Dietary Fats] results in increased apoptotic process], in Heart (PMID 34610774)
- the compound affects apoptotic process (PMID 23499715)
- the compound analog results in increased apoptotic process, in Insulin-Secreting Cells, Tumor Cells, Cultured (PMID 18721751)
- [the compound co-treated with Dextran Sulfate] results in increased apoptotic process, in Colon (PMID 34964214)
- [the compound co-treated with Dietary Fats] results in increased apoptotic process, in Aorta (PMID 24707343)
- [the compound co-treated with Dietary Fats] results in increased apoptotic process, in Heart (PMID 34610774)
- [the compound co-treated with Dietary Fats] results in increased apoptotic process, in Retinal Pigment Epithelium (PMID 39579577)
- the compound inhibits the reaction [Cisplatin results in increased apoptotic process], in Kidney, Kidney Cortex (PMID 25665769)
- the compound inhibits the reaction [Cisplatin results in increased apoptotic process], in Kidney, Kidney Medulla (PMID 25665769)
- the compound results in increased apoptotic process, in Insulin-Secreting Cells (PMID 11801690, 18669601, 20446767)
- the compound results in increased apoptotic process, in Insulin-Secreting Cells, Tumor Cells, Cultured (PMID 18721751)
- the compound results in increased apoptotic process, in Adipocytes (PMID 9826672)
- the compound results in increased apoptotic process, in Testis (PMID 24967692)
- the compound results in increased apoptotic process, in Embryo, Mammalian, Neural Tube (PMID 26887929)
- [the compound results in increased apoptotic process] which results in increased lymphocyte activation, in Insulin-Secreting Cells, CD8-Positive T-Lymphocytes (PMID 11801690)
- sulforaphane inhibits the reaction [[the compound co-treated with Dietary Fats] results in increased apoptotic process], in Aorta (PMID 24707343)
- sulforaphane inhibits the reaction [the compound results in increased apoptotic process], in Testis (PMID 24967692)
- the compound results in increased arginase activity, in Aorta (PMID 29059224)
- Metformin inhibits the reaction [[[the compound co-treated with Dietary Fats] affects ATP metabolic process] which results in decreased abundance of Adenosine Triphosphate], in Epididymis, Adipose Tissue, White, Adipocytes (PMID 37337224)
- [the compound co-treated with Dietary Fats] affects ATP metabolic process, in Epididymis, Adipose Tissue, White, Adipocytes (PMID 37337224)
- [[the compound co-treated with Dietary Fats] affects ATP metabolic process] which results in decreased abundance of Adenosine Triphosphate, in Epididymis, Adipose Tissue, White, Adipocytes (PMID 37337224)
- tianhuang inhibits the reaction [[[the compound co-treated with Dietary Fats] affects ATP metabolic process] which results in decreased abundance of Adenosine Triphosphate], in Epididymis, Adipose Tissue, White, Adipocytes (PMID 37337224)
- SOD2 protein inhibits the reaction [the compound results in decreased axo-dendritic transport], in Olfactory Receptor Neurons (PMID 20976160)
- the compound results in decreased axo-dendritic transport, in Olfactory Receptor Neurons (PMID 20976160)
- rhodioloside inhibits the reaction [the compound results in decreased basement membrane organization], in Sertoli Cells (PMID 31682803)
- the compound results in decreased basement membrane organization, in Sertoli Cells (PMID 31682803)
- [Dietary Fats co-treated with the compound] results in increased bile acid conjugation, in Liver (PMID 29382564)
- [Dietary Fats co-treated with the compound] results in increased bile acid conjugation, in Ileum (PMID 29382564)
- [Dietary Sugars co-treated with Dietary Fats co-treated with the compound] affects biological process involved in symbiotic interaction, in Intestines (PMID 31743741)
- perilla seed oil affects the reaction [[Dietary Sugars co-treated with Dietary Fats co-treated with the compound] affects biological process involved in symbiotic interaction], in Intestines (PMID 31743741)
- Calcitriol inhibits the reaction [[the compound co-treated with Dietary Fats] results in decreased bone mineralization], in Femur (PMID 33450223)
- [the compound co-treated with Dietary Fats] results in decreased bone mineralization, in Femur (PMID 33450223)
- Calcitriol inhibits the reaction [[the compound co-treated with Dietary Fats] affects bone trabecula formation], in Femur (PMID 33450223)
- [the compound co-treated with Dietary Fats] affects bone trabecula formation, in Femur (PMID 33450223)
- [bisphenol A co-treated with the compound] affects calcium ion homeostasis, in Pancreas (PMID 29935216)
- Diethylhexyl Phthalate promotes the reaction [[[the compound co-treated with Dietary Fats co-treated with Dietary Sugars] affects calcium ion homeostasis] which results in increased abundance of Calcium], in Brain (PMID 32303808)
- formononetin inhibits the reaction [[the compound affects calcium ion homeostasis] which results in decreased abundance of Calcium], in Tibia (PMID 35315182)
- formononetin inhibits the reaction [[the compound affects calcium ion homeostasis] which results in decreased abundance of Calcium], in Femur (PMID 35315182)
- formononetin inhibits the reaction [[the compound affects calcium ion homeostasis] which results in increased abundance of Calcium], in Urine (PMID 35315182)
- [octylphenol co-treated with the compound] affects calcium ion homeostasis, in Pancreas (PMID 29935216)
- the compound affects calcium ion homeostasis, in Pancreas (PMID 29935216)
- the compound affects calcium ion homeostasis, in Urine (PMID 35315182)
- the compound affects calcium ion homeostasis, in Tibia (PMID 35315182)
- the compound affects calcium ion homeostasis, in Femur (PMID 35315182)
- [the compound affects calcium ion homeostasis] which results in decreased abundance of Calcium, in Tibia (PMID 35315182)
- [the compound affects calcium ion homeostasis] which results in decreased abundance of Calcium, in Femur (PMID 35315182)
- [the compound affects calcium ion homeostasis] which results in increased abundance of Calcium, in Urine (PMID 35315182)
- [the compound co-treated with Dietary Fats co-treated with Dietary Sugars] affects calcium ion homeostasis, in Brain (PMID 32303808)
- [[the compound co-treated with Dietary Fats co-treated with Dietary Sugars] affects calcium ion homeostasis] which results in increased abundance of Calcium, in Brain (PMID 32303808)
- Diethylhexyl Phthalate promotes the reaction [[[the compound co-treated with Dietary Fats co-treated with Dietary Sugars] affects cAMP metabolic process] which results in decreased abundance of Cyclic AMP], in Brain (PMID 32303808)
- [the compound co-treated with Dietary Fats co-treated with Dietary Sugars] affects cAMP metabolic process, in Brain (PMID 32303808)
- [[the compound co-treated with Dietary Fats co-treated with Dietary Sugars] affects cAMP metabolic process] which results in decreased abundance of Cyclic AMP, in Brain (PMID 32303808)
- the compound results in increased cell death, in Epididymis, Spermatozoa (PMID 30365938)
- vitexin inhibits the reaction [the compound results in increased cell death], in Epididymis, Spermatozoa (PMID 30365938)
- AM6545 inhibits the reaction [the compound results in increased cell migration], in Kidney Glomerulus, Monocytes (PMID 30184259)
- AM6545 promotes the reaction [Perindopril inhibits the reaction [the compound results in increased cell migration]], in Kidney Glomerulus, Monocytes (PMID 30184259)
- Perindopril inhibits the reaction [the compound results in increased cell migration], in Kidney Glomerulus, Monocytes (PMID 30184259)
- Perindopril promotes the reaction [AM6545 inhibits the reaction [the compound results in increased cell migration]], in Kidney Glomerulus, Monocytes (PMID 30184259)
- the compound results in increased cell migration, in Kidney Glomerulus, Monocytes (PMID 30184259)
- the compound results in decreased cell population proliferation, in Epidermis (PMID 12535201)
- the compound results in decreased cell population proliferation, in Germ Cells (PMID 24967692)
- sulforaphane inhibits the reaction [the compound results in decreased cell population proliferation], in Germ Cells (PMID 24967692)
- 2,5-dihydroxybenzoic acid inhibits the reaction [[the compound co-treated with Niacinamide] results in decreased cell redox homeostasis], in Kidney (PMID 37120126)
- Metformin inhibits the reaction [[the compound co-treated with Niacinamide] results in decreased cell redox homeostasis], in Kidney (PMID 37120126)
- Pioglitazone inhibits the reaction [the compound results in decreased cell redox homeostasis], in Brain (PMID 29606029)
- [the compound co-treated with Niacinamide] results in decreased cell redox homeostasis, in Kidney (PMID 37120126)
- the compound results in decreased cell redox homeostasis, in Brain (PMID 29606029)
- [the compound co-treated with Dietary Fats] affects cellular calcium ion homeostasis, in Epididymis, Adipose Tissue, White, Adipocytes, Mitochondria (PMID 37337224)
- [[the compound co-treated with Dietary Fats] affects cellular calcium ion homeostasis] which results in decreased abundance of Calcium, in Epididymis, Adipose Tissue, White, Adipocytes, Mitochondria (PMID 37337224)
- tianhuang inhibits the reaction [[[the compound co-treated with Dietary Fats] affects cellular calcium ion homeostasis] which results in decreased abundance of Calcium], in Epididymis, Adipose Tissue, White, Adipocytes, Mitochondria (PMID 37337224)
- [Dietary Fats co-treated with the compound] affects cellular iron ion homeostasis, in Kidney (PMID 38483099)
- [[Dietary Fats co-treated with the compound] affects cellular iron ion homeostasis] which results in increased abundance of Iron, in Kidney (PMID 38483099)
- [AM 251 co-treated with the compound] results in decreased cellular metabolic process, in Neurons, Cell Line, Tumor (PMID 30607903)
- AM 251 inhibits the reaction [arachidonyl-2-chloroethylamide inhibits the reaction [the compound results in decreased cellular metabolic process]], in Neurons, Cell Line, Tumor (PMID 30607903)
- arachidonyl-2-chloroethylamide inhibits the reaction [the compound results in decreased cellular metabolic process], in Neurons, Cell Line, Tumor (PMID 30607903)
- the compound results in decreased cellular metabolic process, in Neurons, Cell Line, Tumor (PMID 30607903)
- decursin inhibits the reaction [the compound results in decreased cellular respiration], in Ganglia, Spinal, Neurons, Mitochondria (PMID 39299373)
- the compound results in decreased cellular respiration, in Ganglia, Spinal, Neurons, Mitochondria (PMID 39299373)
- rhodioloside inhibits the reaction [the compound results in increased cellular response to DNA damage stimulus], in Testis (PMID 31682803)
- the compound results in increased cellular response to DNA damage stimulus, in Testis (PMID 31682803)
- the compound promotes the reaction [bisphenol A results in decreased cellular response to insulin stimulus], in Pancreas (PMID 29935216)
- the compound promotes the reaction [Ethinyl Estradiol results in decreased cellular response to insulin stimulus], in Pancreas (PMID 29935216)
- the compound promotes the reaction [octylphenol results in decreased cellular response to insulin stimulus], in Pancreas (PMID 29935216)
- the compound results in increased cellular response to insulin stimulus, in Pancreas (PMID 29935216)
- [Dietary Fats co-treated with the compound co-treated with Nicotine] results in increased cellular senescence, in Pancreas, Islets of Langerhans (PMID 32473187)
- [Dietary Fats co-treated with the compound] results in increased cellular senescence (PMID 38483099)
- Plant Extracts inhibits the reaction [the compound results in increased cellular senescence], in Aorta, Thoracic, Endothelial Cells (PMID 23859249)
- the compound results in increased cellular senescence, in Aorta, Thoracic, Endothelial Cells (PMID 23859249)
- SMPD1 gene mutant form inhibits the reaction [[the compound affects ceramide metabolic process] which affects the abundance of Ceramides], in Retina, Mitochondria (PMID 32481596)
- 5-Methoxypsoralen inhibits the reaction [the compound results in increased cGMP metabolic process], in Hippocampus (PMID 34428446)
- 5-Methoxypsoralen inhibits the reaction [[the compound results in increased cGMP metabolic process] which results in decreased abundance of Cyclic GMP], in Hippocampus (PMID 34428446)
- the compound results in increased cGMP metabolic process, in Hippocampus (PMID 34428446)
- [the compound results in increased cGMP metabolic process] which results in decreased abundance of Cyclic GMP, in Hippocampus (PMID 34428446)
- Tadalafil inhibits the reaction [the compound results in increased cGMP metabolic process], in Hippocampus (PMID 34428446)
- Tadalafil inhibits the reaction [[the compound results in increased cGMP metabolic process] which results in decreased abundance of Cyclic GMP], in Hippocampus (PMID 34428446)
- asiatic acid inhibits the reaction [the compound results in increased cholesterol biosynthetic process], in Plasma (PMID 30802477)
- [Carnosine co-treated with asiatic acid] inhibits the reaction [the compound results in increased cholesterol biosynthetic process], in Plasma (PMID 30802477)
- Carnosine inhibits the reaction [the compound results in increased cholesterol biosynthetic process], in Plasma (PMID 30802477)
- [Dietary Fats co-treated with the compound] results in increased cholesterol biosynthetic process, in Serum (PMID 27769711)
- [Dietary Fats co-treated with the compound] results in increased cholesterol biosynthetic process, in Liver (PMID 27769711)
- [Dietary Sugars co-treated with Dietary Fats co-treated with the compound] results in increased cholesterol biosynthetic process, in Serum (PMID 31743741)
- [[Dietary Sugars co-treated with Dietary Fats co-treated with the compound] results in increased cholesterol biosynthetic process] which results in increased abundance of Cholesterol, in Serum (PMID 31743741)
- Metformin inhibits the reaction [[[Dietary Sugars co-treated with Dietary Fats co-treated with the compound] results in increased cholesterol biosynthetic process] which results in increased abundance of Cholesterol], in Serum (PMID 31743741)
- perilla seed oil inhibits the reaction [[[Dietary Sugars co-treated with Dietary Fats co-treated with the compound] results in increased cholesterol biosynthetic process] which results in increased abundance of Cholesterol], in Serum (PMID 31743741)
- the compound results in increased cholesterol biosynthetic process, in Plasma (PMID 30802477)
- [Dietary Fats co-treated with the compound] results in decreased cholesterol homeostasis, in Blood (PMID 29382564)
- [Dietary Fats co-treated with the compound] results in decreased cholesterol homeostasis, in Plasma (PMID 29988851)
- [Dietary Fats co-treated with the compound] results in decreased cholesterol homeostasis, in Kidney (PMID 29988851)
- [[Dietary Fats co-treated with the compound] results in decreased cholesterol homeostasis] which results in increased abundance of Cholesterol, in Blood (PMID 29382564)
- [[Dietary Fats co-treated with the compound] results in decreased cholesterol homeostasis] which results in increased abundance of Cholesterol, in Plasma (PMID 29988851)
- [[Dietary Fats co-treated with the compound] results in decreased cholesterol homeostasis] which results in increased abundance of Cholesterol, in Kidney (PMID 29988851)
- Glucagon analog inhibits the reaction [[Dietary Fats co-treated with the compound] results in decreased cholesterol homeostasis], in Plasma (PMID 29988851)
- Glucagon analog inhibits the reaction [[Dietary Fats co-treated with the compound] results in decreased cholesterol homeostasis], in Kidney (PMID 29988851)
- Glucagon analog inhibits the reaction [[[Dietary Fats co-treated with the compound] results in decreased cholesterol homeostasis] which results in increased abundance of Cholesterol], in Plasma (PMID 29988851)
- Glucagon analog inhibits the reaction [[[Dietary Fats co-treated with the compound] results in decreased cholesterol homeostasis] which results in increased abundance of Cholesterol], in Kidney (PMID 29988851)
- Acrylamide inhibits the reaction [[the compound affects cholesterol metabolic process] which results in increased abundance of Cholesterol], in Serum (PMID 34896238)
- Acrylamide inhibits the reaction [[the compound affects cholesterol metabolic process] which results in increased abundance of Cholesterol], in Liver (PMID 34896238)
- Acrylamide inhibits the reaction [[the compound affects cholesterol metabolic process] which results in increased abundance of Cholesterol, HDL], in Serum (PMID 34896238)
- Acrylamide inhibits the reaction [[the compound affects cholesterol metabolic process] which results in increased abundance of Cholesterol, LDL], in Serum (PMID 34896238)
- [Dietary Fats co-treated with the compound] affects cholesterol metabolic process, in Serum (PMID 33359794)
- [[Dietary Fats co-treated with the compound] affects cholesterol metabolic process] which results in decreased abundance of Cholesterol, HDL, in Serum (PMID 33359794)
- [[Dietary Fats co-treated with the compound] affects cholesterol metabolic process] which results in increased abundance of Cholesterol, in Serum (PMID 33359794)
- [[Dietary Fats co-treated with the compound] affects cholesterol metabolic process] which results in increased abundance of Cholesterol, LDL, in Serum (PMID 33359794)
- Diethylhexyl Phthalate promotes the reaction [[[the compound co-treated with Dietary Fats] affects cholesterol metabolic process] which results in decreased abundance of Cholesterol, HDL], in Serum (PMID 33484791)
- Diethylhexyl Phthalate promotes the reaction [[[the compound co-treated with Dietary Fats] affects cholesterol metabolic process] which results in increased abundance of Cholesterol], in Serum (PMID 33484791)
- Diethylhexyl Phthalate promotes the reaction [[[the compound co-treated with Dietary Fats] affects cholesterol metabolic process] which results in increased abundance of Cholesterol, LDL], in Serum (PMID 33484791)
- ginsenoside Rg3 inhibits the reaction [[[the compound co-treated with Dietary Fats] affects cholesterol metabolic process] which results in decreased abundance of Cholesterol, HDL], in Serum (PMID 39579577)
- ginsenoside Rg3 inhibits the reaction [[[the compound co-treated with Dietary Fats] affects cholesterol metabolic process] which results in increased abundance of Cholesterol], in Serum (PMID 39579577)
- ginsenoside Rg3 inhibits the reaction [[[the compound co-treated with Dietary Fats] affects cholesterol metabolic process] which results in increased abundance of Cholesterol, LDL], in Serum (PMID 39579577)
- ginsenoside Rh4 inhibits the reaction [[[Dietary Fats co-treated with the compound] affects cholesterol metabolic process] which results in decreased abundance of Cholesterol, HDL], in Serum (PMID 33359794)
- ginsenoside Rh4 inhibits the reaction [[[Dietary Fats co-treated with the compound] affects cholesterol metabolic process] which results in increased abundance of Cholesterol], in Serum (PMID 33359794)
- ginsenoside Rh4 inhibits the reaction [[[Dietary Fats co-treated with the compound] affects cholesterol metabolic process] which results in increased abundance of Cholesterol, LDL], in Serum (PMID 33359794)
- Metformin inhibits the reaction [[[the compound co-treated with Dietary Fats] affects cholesterol metabolic process] which results in decreased abundance of Cholesterol, HDL], in Serum (PMID 37337224)
- Metformin inhibits the reaction [[[the compound co-treated with Dietary Fats] affects cholesterol metabolic process] which results in increased abundance of Cholesterol], in Serum (PMID 37337224)

Compound: Streptozocin (MeSH D013311)
